Pathway figure: Pesticides and Their Impairing Effects on Epithelial Barrier Integrity, Dysbiosis, Disruption of the AhR Signaling Pathway and Development of Immune-Mediated Inflammatory Diseases
Paper: Pesticides and Their Impairing Effects on Epithelial Barrier Integrity, Dysbiosis, Disruption of the AhR Signaling Pathway and Development of Immune-Mediated Inflammatory Diseases. Carla Lima, et al. Int J Mol Sci. 2022 Oct;23(20):12402. PMC9604036, F2
Text mining of the figure suggests these Homo sapiens genes: IL1B, AHR, IFNG

Caption: AhR signaling in pesticide-induced dysbiosis, and inflammation. AhR acts as a ligand-activated sensor of endogenous and exogenous factors. After dimerization with AhR nuclear translocator (ARNT), it binds to response elements in the DNA and promotes the transcription of genes involved in physiological pathways, notably CYP1A expression, contributing to maintain the epithelial barrier integrity. However, in dysbiosis, deregulated production of microbiome metabolites is responsible for altered stimulation of the AhR pathway, promoting inflammation. Created with BioRender.com.
